MNXR145684: reaction in the MetaNetX namespace

Reaction: alpha-maltoheptaose = Maltooligosyltrehalose
Not balanced or not checked.

The same reaction in each source database:
- BiGG MOTS: Maltooligosyltrehalose = Maltoheptaose
